Pathway: chorismate biosynthesis
Organism: Histophilus somni (strain 2336) (Haemophilus somnus)

Class: Metabolic intermediate biosynthesis

Sub-pathway: chorismate from D-erythrose 4-phosphate and phosphoenolpyruvate
Step 2 of 7: 3-dehydroquinate synthase, gene aroB (HSM_1065), UniProt B0UTE6, EC 4.2.3.4
  7-phospho-2-dehydro-3-deoxy-D-arabino-heptonate = 3-dehydroquinate + phosphate [RHEA:21968]
  Cofactors: Co(2+), Zn(2+), NAD(+)
  Location: Cytoplasm
  Evidence for the pathway: by sequence model
Step 3 of 7: 3-dehydroquinate dehydratase, gene aroQ (HSM_1604), UniProt B0UV80, EC 4.2.1.10
  3-dehydroquinate = 3-dehydroshikimate + H2O [RHEA:21096]
  Function: Catalyzes a trans-dehydration via an enolate intermediate.
  Evidence for the pathway: by sequence model
Step 4 of 7: Shikimate dehydrogenase (NADP(+)), gene aroE (HSM_1897), UniProt B0UWV8, EC 1.1.1.25
  shikimate + NADP(+) = 3-dehydroshikimate + NADPH + H(+) [RHEA:17737]
  Function: Involved in the biosynthesis of the chorismate, which leads to the biosynthesis of aromatic amino acids. Catalyzes the reversible NADPH linked reduction of 3-dehydroshikimate (DHSA) to yield shikimate (SA).
  Evidence for the pathway: by sequence model
Step 5 of 7: Shikimate kinase, gene aroK (HSM_1066), UniProt B0UTE7, EC 2.7.1.71
  shikimate + ATP = 3-phosphoshikimate + ADP + H(+) [RHEA:13121]
  Cofactors: Mg(2+)
  Location: Cytoplasm
  Evidence for the pathway: by sequence model
Step 6 of 7: 3-phosphoshikimate 1-carboxyvinyltransferase, gene aroA (HSM_0964), UniProt B0UT47, EC 2.5.1.19
  3-phosphoshikimate + phosphoenolpyruvate => 5-O-(1-carboxyvinyl)-3-phosphoshikimate + phosphate [RHEA:21256]
  Location: Cytoplasm
  Function: Catalyzes the transfer of the enolpyruvyl moiety of phosphoenolpyruvate (PEP) to the 5-hydroxyl of shikimate-3-phosphate (S3P) to produce enolpyruvyl shikimate-3-phosphate and inorganic phosphate.
  Evidence for the pathway: by sequence model
Step 7 of 7: Chorismate synthase, gene aroC (HSM_0358), UniProt B0UWQ4, EC 4.2.3.5
  5-O-(1-carboxyvinyl)-3-phosphoshikimate = chorismate + phosphate [RHEA:21020]
  Cofactors: FMNH2
  Evidence for the pathway: by sequence model
